9-lipoxygenase and 9-allene oxide synthase pathway (MetaCyc pathway; reactions matched in BKMS-react)

1. linoleate + O2 = (9S,10E,12Z)-9-hydroperoxy-10,12-octadecadienoate
   enzyme: linoleate 9S-lipoxygenase (EC 1.13.11.58) [Mus musculus Alox8; Arabidopsis thaliana LOX1, LOX5]; linoleate 9/13-lipoxygenase (EC 1.13.11.B6)
   note: natural substrates
   ids: KEGG R07057; MetaCyc RXN-8495; BRENDA BR49245
2. alpha-linolenate + O2 = (9S,10E,12Z,15Z)-9-hydroperoxy-10,12,15-octadecatrienoate
   enzyme: linoleate 13S-lipoxygenase (EC 1.13.11.12) [Homo sapiens ALOX15; Mus musculus Alox15; Arabidopsis thaliana LOX2, LOX3, LOX4, LOX6]; linoleate 9S-lipoxygenase (EC 1.13.11.58) [Mus musculus Alox8; Arabidopsis thaliana LOX1, LOX5]
   note: natural substrates
   ids: KEGG R07864; MetaCyc RXN-8497; BRENDA BS408370
3. 9(S)-HPOT <=> 9,10-EOT + H2O
   enzyme: hydroperoxide dehydratase (EC 4.2.1.92) [Arabidopsis thaliana CYP74A]
   note: natural substrates
   ids: KEGG R07865; MetaCyc RXN-8500
4. (9S)-HPODE = 9,10-epoxy-10,12Z-octadecadienoate + H2O
   enzyme: hydroperoxide dehydratase (EC 4.2.1.92) [Arabidopsis thaliana CYP74A]
   note: natural substrates
   ids: MetaCyc RXN-8499
5. 9,10-epoxy-10,12Z-octadecadienoate + H2O = (12Z)-9-hydroxy-10-oxo-octadec-12-enoate
   enzyme:  (EC 3.3.2)
   note: natural substrates
   ids: MetaCyc RXN-8501
Gene names in square brackets are Swiss-Prot proteins with that EC number.